Alpha-dioxygenase 1 (DOX1, UniProt Q9SGH6)

Organism: Arabidopsis thaliana
EC: 1.14.99.-

Function:
Alpha-dioxygenase that catalyzes the primary oxygenation of fatty acids into oxylipins. Mediates a protection against oxidative stress and cell death, probably by generating some lipid-derived molecules. Promotes local and systemic plant defense in a salicylic acid (SA)-dependent manner, including the establishment of systemic acquired resistance (SAR) in response to incompatible interaction. Involved in a negative regulation of abscisic acid (ABA)-mediated signaling pathway.

Reactions catalysed:
α-Linolenic acid + Oxygen => (R)-2-hydroperoxy-α-linolenic acid